S-methylthiocitrulline
organism not stated, Comparative Toxicogenomics Database, MeSH C086717

S-methylthiocitrulline results in decreased activity of protein:
- NOS1 (PMID 11006970)
